IL12A
Organism: Homo sapiens

Complexes listed under this subunit:
- IL12A, IL27 [Cellinker, ICELLNET; PMID 24743305]
- IL12A homodimer complex: IL12A [CORUM; PMID 7527811]
- IL12A-IL12B-IL12RB2 complex: IL12A, IL12B, IL12RB2 [CORUM, Compleat; PMID 9498755]
- IL35: IL12A, EBI3 [CellPhoneDB, ComplexPortal, ICELLNET; PMID 28959012, 34093586, 25919641, 18033300, 30681737, 14755292, 22306691, 34788131]
- IL12A-IL12B complex: IL12A, IL12B [CORUM, CellChatDB, CellPhoneDB, Compleat, ComplexPortal, Guide2Pharma, ICELLNET, PDB; PMID 7722452, 7638186, 19088061, 9143707, 11114383, 10899108, 14755292, 1674604, 25516297, 7527811; PDB:1F45, PDB:3hmx, PDB:1f45]